# Multidrug resistance protein MdtH (mdtH, b1065, UniProt P69367)

Organism: Escherichia coli K-12 MG1655
General function: transmembrane transport
Specific function: Confers resistance to norfloxacin and enoxacin.

## Gene Ontology
Function: integral component of membrane; plasma membrane; response to antibiotic; transmembrane transport; transporter activity